Organism: Escherichia coli O8 (strain IAI1)

Sub-pathway: N-acetyl-alpha-D-glucosamine 1-phosphate from alpha-D-glucosamine 6-phosphate (route II)
Step 2 of 2: Bifunctional protein GlmU, gene glmU (ECIAI1_3914), UniProt B7M586, EC 2.7.7.23, 2.3.1.157
  alpha-D-glucosamine 1-phosphate + acetyl-CoA = N-acetyl-alpha-D-glucosamine 1-phosphate + CoA + H(+) [RHEA:13725]
  N-acetyl-alpha-D-glucosamine 1-phosphate + UTP + H(+) = UDP-N-acetyl-alpha-D-glucosamine + diphosphate [RHEA:13509]
  Cofactors: Mg(2+)
  Location: Cytoplasm
  Evidence for the pathway: by sequence model

Sub-pathway: UDP-N-acetyl-alpha-D-glucosamine from N-acetyl-alpha-D-glucosamine 1-phosphate
Step 1 of 1: Bifunctional protein GlmU, gene glmU (ECIAI1_3914), UniProt B7M586, EC 2.7.7.23, 2.3.1.157
  alpha-D-glucosamine 1-phosphate + acetyl-CoA = N-acetyl-alpha-D-glucosamine 1-phosphate + CoA + H(+) [RHEA:13725]
  N-acetyl-alpha-D-glucosamine 1-phosphate + UTP + H(+) = UDP-N-acetyl-alpha-D-glucosamine + diphosphate [RHEA:13509]
  Cofactors: Mg(2+)
  Location: Cytoplasm
  Function: Catalyzes the last two sequential reactions in the de novo biosynthetic pathway for UDP-N-acetylglucosamine (UDP-GlcNAc). The C-terminal domain catalyzes the transfer of acetyl group from acetyl coenzyme A to glucosamine-1-phosphate (GlcN-1-P) to produce N-acetylglucosamine-1-phosphate (GlcNAc-1-P), which is converted into UDP-GlcNAc by the transfer of uridine 5-monophosphate (from uridine 5-triphosphate), a reaction catalyzed by the N-terminal domain.
  Evidence for the pathway: by sequence model

Pathway: UDP-N-acetyl-alpha-D-glucosamine biosynthesis (nucleotide-sugar biosynthesis) in Escherichia coli O8 (strain IAI1).
